Text mining of the figure suggests these Homo sapiens genes: PTEN, RHEB, MTOR

Caption: Schematic representation of the mTOR-signalling pathway from growth factor receptor through mTOR. Arrows represent activation, whereas bars represent inhibition. Abbreviations: PI3K, phosphatidylinositol 3-kinase; PTEN, phosphatase and tensin homolog deleted on chromosome 10; AMPK, AMP-activated kinase; TSC, tuberous sclerosis complex; Rheb, Ras homologue enriched in brain; mTOR, mammalian target of rapamycin; FKBP12, immunophilin FK506-binding protein 12; FRB, FKBP12-rapamycin binding domain; 4E-BP1, eukaryotic initiation factor 4E-binding protein 1; S6K, ribosomal p70 S6 kinase.
Paper: Mammalian target of rapamycin: a central node of complex signaling cascades. Yoh Dobashi, et al. Int J Clin Exp Pathol. 2011 Jun 20;4(5):476-495. PMC3127069, F1
Pathway figure: The mTOR-signalling pathway from growth factor receptor through mTOR
